Reaction: S-adenosyl-L-homocysteine + menaquinol-8 = S-adenosyl-L-methionine + 2-demethylmenaquinone-8
Not balanced or not checked.
Compounds:
- S-adenosyl-L-homocysteine (MNXM1102167; chebi:57856), C14H20N6O5S, charge 0, SMILES NC1=NC=NC2=C1N=CN2[C@@H]1O[C@H](CSCC[C@H]([NH3+])C(=O)[O-])[C@@H](O)[C@H]1O
- menaquinol-8 (MNXM1368770; chebi:61684), C51H74O2, charge 0, SMILES CC(C)=CCC/C(C)=C/CC/C(C)=C/CC/C(C)=C/CC/C(C)=C/CC/C(C)=C/CC/C(C)=C/CC/C(C)=C/CC1=C(C)C(O)=C2C=CC=CC2=C1O
- S-adenosyl-L-methionine (MNXM1363767; chebi:59789), C15H23N6O5S, charge 1, SMILES C[S+](CC[C@H]([NH3+])C(=O)[O-])C[C@H]1O[C@@H](N2C=NC3=C2N=CN=C3N)[C@H](O)[C@@H]1O
- 2-demethylmenaquinone-8 (MNXM2178; chebi:48455), C50H70O2, charge 0, SMILES CC(C)=CCC/C(C)=C/CC/C(C)=C/CC/C(C)=C/CC/C(C)=C/CC/C(C)=C/CC/C(C)=C/CC/C(C)=C/CC1=CC(=O)C2=CC=CC=C2C1=O

The same reaction in each source database:
- ModelSEED: S-Adenosyl-L-methionine + H+ + 2-Demethylmenaquinone 8 = S-Adenosyl-homocysteine + Menaquinol 8

Names: S-adenosylmethione:2-demthylmenaquinone methyltransferase (menaquinone 8); AMMQT8

Source identifiers: ModelSEED rxn10851
MetaNetX MNXR198607
